Curated chemical-gene interactions, Comparative Toxicogenomics Database
Organism: organism not stated

Interactions in context:
- the compound results in decreased activity of [MDM2 protein binds to TP53 protein] (PMID 21314128)

Compound: MI-219 (MeSH C574930)
